Ubqln4 (MGI:MGI:2150152)
GO-CAM causal activity model. Organism: Mus musculus.

Other statements:
- Ubqln4 (located in cytosol) [direct assay: PMID 11162551]
- Ubqln4 (located in endoplasmic reticulum membrane) [direct assay: PMID 11162551]